Organism: Mus musculus
Source: CORUM 5.0

Subunits:
Chaf1b
Folr1
Hdac2
Pcna

Complex: Chaf1b-Folr1-Hdac2-Pcna complex